Organism: Homo sapiens
EC: 1.5.3.16
Location: Cytoplasm
General function: Secondary metabolites biosynthesis, transport and catabolism
Specific function: Flavoenzyme which catalyzes the oxidation of spermine to spermidine. Can also use N(1)-acetylspermine and spermidine as substrates, with different affinity depending on the isoform (isozyme) and on the experimental conditions. Plays an important role in the regulation of polyamine intracellular concentration and has the potential to act as a determinant of cellular sensitivity to the antitumor polyamine analogs. May contribute to beta-alanine production via aldehyde dehydrogenase conversion of 3-amino-propanal.
Domains: Amino_oxidase (PF01593)

## Reactions
reaction R09076 (experimental data)

## Associated metabolites
FAD; N1-Acetylspermine; Spermidine; Spermine (PMID 11258887, 12141946, 12477380, 12727196, 15133083); Norspermidine; Putrescine; Oxygen; Water; 3-Aminopropionaldehyde; Hydrogen peroxide

## Pathways
spermine degradation

## Gene Ontology
Biological process: small molecule metabolic process; xenobiotic metabolic process; polyamine biosynthetic process; polyamine catabolic process; spermine catabolic process
Cellular component: cytosol; cytoplasm; nucleus
Molecular function: polyamine oxidase activity; spermine:oxygen oxidoreductase (spermidine-forming) activity; N1-acetylspermine:oxygen oxidoreductase (N1-acetylspermidine-forming) activity; norspermine:oxygen oxidoreductase activity

## References
PMID 14702039, PMID 15489334, PMID 11780052, PMID 17974005, PMID 16959974, PMID 12975309, PMID 11454677, PMID 12398765, PMID 12727196, PMID 12141946, PMID 15221502

Protein: Spermine oxidase (gene SMOX, UniProt Q9NWM0, HMDBP02634, locus 20p13); also called PAO-1, PAOh1, Polyamine oxidase 1